CCL7: pathway-derived functional interactions
Reactome functional interaction network. Organism: Homo sapiens.

- CCL7 is acted on by [expression control] ETS1, JUN, LEF1.
- CCL7 is functionally linked, without direction, to [same complex, shared input] ACKR2.